# Budesonide, glycopyrronium bromide and formoterol fumarate
KEGG drug D11584
Also called: Budesonide, glycopyrrolate and formoterol fumarate; Breztri (TN)

[Properties]
* Component: Budesonide, Glycopyrrolate, (Formoterol fumarate hydrate | Formoterol fumarate)

[Efficacy]
* Bronchodilator

[Interactions]
* Drug interaction

[Classification]
* Anatomical Therapeutic Chemical (ATC) classification > R RESPIRATORY SYSTEM > R03 DRUGS FOR OBSTRUCTIVE AIRWAY DISEASES > R03A ADRENERGICS, INHALANTS > R03AL Adrenergics in combination with anticholinergics incl. triple combinations with corticosteroids > R03AL11 Formoterol, glycopyrronium bromide and budesonide
* USP drug classification > Respiratory Tract/Pulmonary Agents > Bronchodilator Combinations > Budesonide/ Formoterol Fumarate/ Glycopyrrolate
* Therapeutic category of drugs in Japan > 2  Agents affecting individual organs > 22  Respiratory organ agents > 229  Miscellaneous > 2290  Miscellaneous
* New drug approvals in Europe [br08329.html] > European public assessment reports (EPAR) authorised medicine
* New drug approvals in the USA, Europe and Japan [br08328.html] > Approval dates by FDA, EMA and PMDA

[Comment]
* Therapeutic category: 2290
* ATC code: R03AL11
* Product: D11584<JP/US>

[Cross-references]
* PubChem: 384585559
